Increased, Invasion leads to metastatic breast cancer
Key event relationship 3138, AOP-Wiki
Upstream event: Increased, Invasion
Downstream event: metastatic breast cancer

Taxa (evidence): human (high)
Life stages: Adults (high)
Sex: Mixed (high)

Part of:
- Activation of the AhR leading to metastatic breast cancer (AOP 439)

Description:
An increased likelihood of metastasis is a major consequence of increased organ invasion in breast cancer through:
- Access to Dissemination Routes: Organ invasion allows cancer cells to breach the physical barriers of the breast tissue and reach lymphatic or blood vessels. These vessels act as highways for cell transport throughout the body. Without organ invasion, cancer cells remain confined to the primary tumor and cannot enter the circulation. This is a crucial step for dissemination and potential metastasis formation in distant organs.
- Selection for Metastatic Traits such as increased motility, enhanced adhesion, ability to survive in the bloodstream (resistance to anoikis). Cells possessing these advantageous traits are more likely to survive the harsh conditions of the bloodstream and potentially establish metastases in distant organs. [Gupta & Massague, 2006]
- Tumor Microenvironment Modulation: During organ invasion, cancer cells interact with and modify the surrounding microenvironment. This can involve releasing various factors that i) promote angiogenesis, ii) suppress the immune system and iii) condition distant organs (niche)
- Increased Number of "Seed" Cells: A larger tumor with increased organ invasion provides a larger pool of cancer cells that can potentially undergo the metastatic cascade. This increases the statistical probability that at least some cells will successfully navigate the complex steps involved in metastasis, ultimately leading to a higher chance of developing distant metastases.

Empirical evidence:
- Observational Studies: Numerous studies have consistently shown a strong correlation between larger tumor size and higher stage (indicating greater local invasion) in breast cancer and a significantly increased risk of developing distant metastases. [Esteva et al., 2010, Edge & Compton, 2010]. The presence of cancer cells in the lymph nodes near the primary tumor, an indicator of lymphatic invasion, is also associated with a higher risk of developing distant metastases. [National Cancer Institute, 2023]
- Retrospective Analyses: Studies analyzing patient data often demonstrate that individuals with breast cancer exhibiting deeper invasion or involvement of surrounding tissues have a greater likelihood of developing distant metastases compared to those with limited invasion. [Rakha et al., 2008]
- Gene Expression Profiling: Studies comparing the gene expression profiles of metastatic and non-metastatic breast cancer have identified upregulation of genes associated with motility, invasion, EMT [Prat et al., 2010]
- In Vitro and In Vivo Models: Laboratory models using breast cancer cell lines have demonstrated that enhancing the invasive capacity of these cells (e.g., through specific genetic modifications) can increase their ability to metastasize in vivo (living organisms). [Gupta & Massagué, 2006]
- Clinical Practice:Treatment decisions for breast cancer often consider the extent of organ invasion alongside other factors. Cancers with higher invasion are often classified as higher stage and might require more aggressive treatment regimens due to the increased risk of metastasis. [National Cancer Institute, 2023]. Breast cancers classified as T3 or T4 (larger tumor size or extensive local invasion) have a significantly higher risk of developing distant metastases compared to T1 or T2 (smaller tumor size or limited local invasion) cancers. [National Cancer Institute, 2023]

Uncertainties and inconsistencies:
- Not a Direct Cause-and-Effect Relationship: Increased organ invasion is not a direct guarantee of metastasis. Other factors, such as the genetic makeup of the cancer cells, the patient's immune system, and the presence of supportive microenvironments in distant organs, also play vital roles in determining metastatic potential. Some breast cancers with limited invasion can still metastasize, and not all large, invasive tumors ultimately develop distant metastases.
- Stage and Size Don't Always Reflect True Invasion: Tumor stage and size are used as indicators of local invasion but might not always accurately reflect the biological aggressiveness of the cancer cells. Certain tumors might exhibit extensive local growth without necessarily possessing the necessary traits for successful dissemination and metastasis.
- Heterogeneity within Tumors: Breast tumors are often heterogeneous, meaning they contain populations of cells with varying characteristics and metastatic potential. Even within a large, invasive tumor, only a subset of cells may possess the specific traits required for successful metastasis.
- Limitations of Observational Studies: While observational studies provide valuable evidence, they are correlational in nature and cannot establish causality. There might be unidentified confounding factors contributing to the observed association between increased invasion and metastasis.

Taxonomic applicability:
Human

References:
Edge, S. B., & Compton, C. C. (2010). The American Joint Committee on Cancer (AJCC) staging manual and the future of TNM. Annals of Surgical Oncology, 17(6 Suppl 3), S147-S156
Weaver, A. M., et al. (2011. Forcing it to fit: Fitting heterogeneity into the cancer framework: The case of metastasis. Nature Reviews Cancer, 11(6), 391-402. https://pubmed.ncbi.nlm.nih.gov/21555865/
Prat, A., et al. (2010). Phenotypic and molecular characteristics of collagen-type I-invading cells in human breast cancer. Oncogene, 29(37), 5372-5382. [https://pubmed.ncbi.nlm.nih.gov/20639870/]
Esteva, A., et al. (2010). A large-scale study of HER2 status in relation to prognosis and treatment of breast cancer. Journal of Clinical Oncology, 28(2), 343-350. https://pubmed.ncbi.nlm.nih.gov/19920223/
Gupta, G. P., & Massagué, J. (2006). Cancer metastasis: Building a framework for the future of therapy. Nature, 445(7128), 717-721. https://www.nature.com/articles/nature05395
National Cancer Institute. (2023, January 11). Stages of breast cancer. https://www.cancer.gov/types/breast/hp